Organism: Schizosaccharomyces pombe 972h-

Components:
ncs6 (Cytoplasmic tRNA 2-thiolation protein 1, UniProt O94282)
ctu2 (Cytoplasmic tRNA 2-thiolation protein 2, UniProt Q9UUC7)

Evidence: biological system reconstruction evidence based on inference from background scientific knowledge used in manual assertion (ECO:0005547)
References: PMID 18391219

Complex: Cytosolic tRNA wobble base thiouridylase complex
Complex Portal accession: CPX-25770
Also called: Cytosolic thiouridylase complex; ctu1-ctu2 complex

Required for the 2-thiolation of cytosolic tRNA, specifically the uridine at the first anticodon position (U34) of glutamate, lysine, and glutamine tRNAs, which is believed to be crucial for both restriction of wobble in the corresponding split codon box and efficient codon-anticodon interaction. May act by catalyzing the adenylation of tRNAs

Gene Ontology: tRNA wobble position uridine thiolation (GO:0002143); tRNA binding (GO:0000049); nucleotidyltransferase activity (GO:0016779); cytosolic tRNA wobble base thiouridylase complex (GO:0002144)